Text mining of the figure suggests these Homo sapiens genes: TAB2, RAF1, GRB2, ELK1, CDC42, JUND, MAX, SRF

Caption: Set of motor neuron proteins in the MAPK signaling pathway. Classical MAP kinase pathway not mediated (A) and mediated (B) by ERK protein. JNK and p38 MAP kinase pathway mediated by JNK and p38 proteins (C). Red background represented proteins encoded by upregulated genes in VitE-NSC-34. Blue background represented proteins encoded by downregulated genes in VitE-NSC-34. The blue and red mixed background indicated that the different genes encoding those proteins are in part upregulated and in part downregulated in VitE-NSC-34. The white background indicated that there is no statistical difference in the level of gene expression. The dotted lines highlight indirectly modulations, the complete lines show directly modulations.
Paper: Transcriptomic Analysis of MAPK Signaling in NSC-34 Motor Neurons Treated with Vitamin E. Luigi Chiricosta, et al. Nutrients. 2019 May;11(5):1081. PMC6566669, F1
Pathway figure: Set of motor neuron proteins in the MAPK signaling pathway
